Reaction: NADP+ + (S)-3-Sulfolactate <-> H+ + NADPH + 3-Sulfopyruvate (SABIO-RK)

Methanocaldococcus jannaschii: (R)-2-hydroxyacid dehydrogenase (EC 1.1.1.272), comC (Q58820). Source: Identification of an Archaeal 2-Hydroxy Acid Dehydrogenase Catalyzing Reactions Involved in Coenzyme Biosynthesis in Methanoarchaea (PMID 10850983).
  NADPH + 3-Sulfopyruvate => (S)-3-Sulfolactate + NADP+; rate law Michaelis-Menten; recombinant; pH 8, 70 °C; Vmax 0.0005167 ± 2.833e-05 mol s^-1 g^-1, concentration(3-Sulfopyruvate) 0 to 0.008 M, Km(3-Sulfopyruvate) 0.00021 ± 2.6e-05 M, Vmax/Km(3-Sulfopyruvate) 2467 s^-1 g^-1, concentration(NADPH) 0.0003 M
  NADP+ + (S)-3-Sulfolactate => H+ + NADPH + 3-Sulfopyruvate; rate law Michaelis-Menten; recombinant; pH 9.5, 70 °C; concentration((S)-3-Sulfolactate) 0 to 0.008 M, Vmax/Km((S)-3-Sulfolactate) 100 s^-1 g^-1, concentration(NADP+) 0.001 M, Vmax 3.333e-05 ± 4.333e-06 mol s^-1 g^-1, Km((S)-3-Sulfolactate) 0.00039 ± 6e-06 M
Methanocaldococcus jannaschii: (R)-2-hydroxyacid dehydrogenase (EC 1.1.1.272), mdh (Q60176). Source: Identification of an Archaeal 2-Hydroxy Acid Dehydrogenase Catalyzing Reactions Involved in Coenzyme Biosynthesis in Methanoarchaea (PMID 10850983).
  NADPH + 3-Sulfopyruvate => (S)-3-Sulfolactate + NADP+; rate law Michaelis-Menten; recombinant; pH 8, 70 °C; Km(3-Sulfopyruvate) 0.00019 ± 1.9e-05 M, concentration(NADPH) 0.0003 M, Vmax 0.00115 ± 8.333e-05 mol s^-1 g^-1, concentration(3-Sulfopyruvate) 0 to 0.008 M, Vmax/Km(3-Sulfopyruvate) 9833 s^-1 g^-1
  (S)-3-Sulfolactate + NADP+ => 3-Sulfopyruvate + NADPH + H+; rate law Michaelis-Menten; recombinant; pH 9.5, 70 °C; Km((S)-3-Sulfolactate) 0.0046 ± 6e-05 M, concentration((S)-3-Sulfolactate) 0 to 0.008 M, concentration(NADP+) 0.001 M, Vmax/Km((S)-3-Sulfolactate) 16.67 s^-1 g^-1, Vmax 5e-05 ± 3.667e-06 mol s^-1 g^-1
Methanothermus fervidus: (R)-2-hydroxyacid dehydrogenase (EC 1.1.1.272), mdh (P16142). Source: Identification of an Archaeal 2-Hydroxy Acid Dehydrogenase Catalyzing Reactions Involved in Coenzyme Biosynthesis in Methanoarchaea (PMID 10850983).
  3-Sulfopyruvate + NADPH => (S)-3-Sulfolactate + NADP+; rate law Michaelis-Menten; recombinant; pH 8, 70 °C; Vmax/Km(3-Sulfopyruvate) 6500 s^-1 g^-1, concentration(3-Sulfopyruvate) 0 to 0.008 M, Vmax 0.00135 ± 3.833e-05 mol s^-1 g^-1, concentration(NADPH) 0.0003 M, Km(3-Sulfopyruvate) 0.00021 ± 1.7e-05 M